L-lysine biosynthesis I (DAPLYSINESYN-PWY)

Organism: Pseudomonas aeruginosa PAO1
Source: PAMDB

Proteins:
Aspartate-semialdehyde dehydrogenase (asd, PA3117); Diaminopimelate epimerase (dapF, PA5278); Lysine-sensitive aspartokinase 3 (lysC, PA0904); Diaminopimelate decarboxylase (lysA, PA5277); Succinyl-diaminopimelate desuccinylase (dapE, PA1162); Dihydrodipicolinate synthase (dapA, PA1010); 2,3,4,5-tetrahydropyridine-2,6-dicarboxylate N-succinyltransferase (dapD, PA3666); probable dihydrodipicolinate synthetase (PA1254); probable dihydrodipicolinate synthetase (PA0223); probable aspartate-semialdehyde dehydrogenase (PA3116)

Metabolites:
Hydrogen ion; ATP; ADP; Water; NADPH; NADP+; phosphate; coenzyme A; Carbon dioxide; pyruvate; succinate; succinyl-CoA; L-aspartate; alpha-Ketoglutarate; L-glutamate; L-lysine; L-aspartyl-4-phosphate; L-Aspartate-semialdehyde; Diaminopimelic acid; Meso-2,6-Diaminoheptanedioate; (S)-2,3,4,5-tetrahydrodipicolinate; (2S,4S)-4-hydroxy-2,3,4,5-tetrahydrodipicolinate; N-succinyl-2-amino-6-ketopimelate; N-succinyl-L,L-2,6-diaminopimelate